Text mining of the figure suggests these Homo sapiens genes: PRPS1, PPAT, GART, PFAS, PAICS, ADSL, ATIC, GMPS, CAD, UMPS, DHODH, OMP
Text mining of the figure suggests these Mus musculus genes: Prps1, Ppat, Gart, Pfas, Paics, Adsl, Atic, Gmps, Aprt, Cad, Umps, Dhodh, oh, Omp

Caption: Purine and pyrimidine biosynthesis via de novo and salvage pathways. Purine pathway: ADSL, adenylosuccinate lyase; APRT, adenine phosphoribosyltransferase; ATIC, 5-aminoimidazole-4-carboxamide ribonucleotide formyltransferase and IMP cyclohydrolase; GART, phosphoribosylglycinamide formyltransferase, phosphoribosylglycinamide synthetase, phosphoribosylaminoimidazole synthetase; Glu, glutamate; Gln, glutamine; HPRT, hypoxanthine-guanine phosphoribosyltransferase; IMPDH, inosine monophosphate dehydrogenase; PRPS1, phosphoribosyl pyrophosphate synthetase 1; PAICS, phosphoribosyl aminoimidazole carboxylase and phosphoribosyl aminoimidazole succinocarboxamide synthase; PFAS, phosphoribosyl formylglycinamidine synthase; PPAT, phosphoribosyl pyrophosphate amidotransferase. Pyrimidine pathway: CAD, carbamoyl phosphate synthase, aspartate transcarbamoylase, and dihydroorotase; CoQ ubiquinone; CoQH2, ubiquinol; DHODH, dihydroorotate dehydrogenase; UCK, uridine-cytidine kinase; UMPS, UMP synthetase. Enzymes highlighted in red are MYCN targets.
Paper: MYCN and Metabolic Reprogramming in Neuroblastoma. Mohit Bansal, et al. Cancers (Basel). 2022 Sep;14(17):4113. PMC9455056, F4
Pathway figure: MYCN and Metabolic Reprogramming in Neuroblastoma
